Mce2R regulon
Mycobacterium vanbaalenii PYR-1, RegPrecise 3

Biological process: Fatty acid metabolism
Regulator family: GntR/Others
Regulator locus tag: Mvan_2942
Regulog: Mce2R - Mycobacteriaceae
Regulator type: Transcription factor
Size: 2 genes in 1 operons
Method: comparative genomics reconstruction; positions are relative to the first gene's start codon

Regulated operons:
Operon mce2R-fah
  Site: CACACTGGTCTGACCACTTGA at -54 (score 5.9)
  mce2R (Mvan_2942): Putative transcriptional regulator, GntR family
  fah (Mvan_2943): Fatty acid hydroxylase FAH1P
